One subsystem of iB21_1397, a genome-scale metabolic model of Escherichia coli BL21(DE3): 13 reactions and 16 genes.

reaction | equation | compartment | EC | gene rule | PMID
Allantoinase | Allantoin + H2O → Allantoate + H+ | cytosol | 3.5.2.5 | allB | -
4-(2-Aminoethyl)-1,2-benzenediol:oxygen oxidoreductase(deaminating)(flavin-containing) | Dopamine + H2O + O2 → 3,4-Dihydroxyphenylacetaldehyde + Hydrogen peroxide + Ammonium | periplasm | 1.4.3.4, 1.4.9.2, 1.4.3.21, 1.4.99.4 | tynA | -
Cyanate aminohydrolase | Cyanate + 3 H+ + Bicarbonate → 2 CO2 + Ammonium | cytosol | 4.2.1.104 | cynS | -
NADH:flavorubredoxin oxidoreductase | H+ + NADH + 2 Nitric oxide → H2O + Nitrous oxide + NAD+ | cytosol | 1.7.1.14 | norV and norW | -
Nitrate reductase (Ubiquinol-8) | Nitrate [periplasm] + Ubiquinol-8 [cytosol] → H2O [periplasm] + Nitrite [periplasm] + Ubiquinone-8 [cytosol] | several | - | (napB and napA) and napC and napG and napH | -
Nitrite Reductase (Ubiquinole-8, periplasm) | 2 H+ [periplasm] + Nitrite [periplasm] + 3 Ubiquinol-8 [cytosol] → 2 H2O [periplasm] + Ammonium [periplasm] + 3 Ubiquinone-8 [cytosol] | several | - | nrfA and nrfB and nrfC and nrfD | -
Nitrite Reductase (Menaquinole-8, periplasm) | 2 H+ [periplasm] + 3 Menaquinol 8 [cytosol] + Nitrite [periplasm] → 2 H2O [periplasm] + 3 Menaquinone 8 [cytosol] + Ammonium [periplasm] | several | - | nrfA and nrfB and nrfC and nrfD | -
Nitrate reductase (Menaquinol-8) (periplasm) | Menaquinol 8 [cytosol] + Nitrate [periplasm] → H2O [periplasm] + Menaquinone 8 [cytosol] + Nitrite [periplasm] | several | 1.7.99.4 | (napB and napA) and napC | -
Nitric oxide dioxygenase | NADH + 2 Nitric oxide + 2 O2 → H+ + NAD+ + 2 Nitrate | cytosol | 1.14.12.17 | hmp | -
Nitric oxide dioxygenase | NADPH + 2 Nitric oxide + 2 O2 → H+ + NADP+ + 2 Nitrate | cytosol | 1.14.12.17 | hmp | -
Phenethylamine oxidase | H2O + O2 + Phenethylamine → Hydrogen peroxide + Ammonium + Phenylacetaldehyde | periplasm | 1.4.3.4, 1.4.3.22, 1.4.3.21, 1.4.3.6 | tynA | -
Tyramine:oxygen oxidoreductase(deaminating)(flavin-containing) (periplasm) | H2O + O2 + Tyramine → 4-Hydroxyphenylacetaldehyde + Hydrogen peroxide + Ammonium | periplasm | 1.4.3.4, 1.4.3.22, 1.4.9.2, 1.4.3.21, 1.4.99.4 | tynA | -
Ureidoglycolate hydrolase | H2O + 2 H+ + (-)-Ureidoglycolate → CO2 + Glyoxylate + 2 Ammonium | cytosol | 3.5.3.19, 3.5.1.116 | allA | -

Genes: allB, tynA, cynS, norV, norW, napB, napA, napC, napG, napH, nrfA, nrfB, nrfC, nrfD, hmp, allA

Subsystem: Nitrogen Metabolism